Relations of Homo sapiens LYPLAL1-DT in Comparative Toxicogenomics Database, through Pathway Commons

LYPLAL1-DT is affected by S-(1,2-dichlorovinyl)-L-cysteine [PMID 35811015].